Possible Homo sapiens genes, matched automatically to the figure's text: C7, TGM2, SEC13, SMAD3, SMAD2

Caption: (A) In normal dermal fibroblasts, C7 acts as a scaffold to load the ECM-associated proteins TSP1, TGM2 and C12 via TANGO1–dependent carriers (left panel) while in RDEB dermal fibroblasts, where full length wild-type C7 is absent, ECM-associated proteins are trafficked through an alternate pathway associated with close proximity to C1 via TANGO1-independent carriers (right panel). (B) In normal cells when ECM-associated proteins increase to levels where the TANGO1-C7-TSP1 loading of TANGO1-dependent carriers is saturated, excess TSP1 traffics through an alternate, C1 associated pathway. (C) In situations where TSP1 is increased, intracellular TSP1 saturates both TANGO1 and C1-associated secretory pathways leading to increased ER stress and increased TGFβ signaling.
Paper: Collagen VII maintains proteostasis in dermal fibroblasts by scaffolding TANGO1 cargo. Qingqing Cao, et al. Matrix Biol. ;111:226-244. PMC9683098, F6
Pathway figure: ECM-associated protein secretion and intracellular accumulation in dermal fibroblasts
